# AP4S1
Organism: Homo sapiens
Identifier: Q9Y587
Protein name: AP-4 complex subunit sigma-1

Regulation collected from pathway and interaction resources:
- AR (Androgen receptor) regulates transcription of AP4S1 [HTRIdb; PMID 20610535]
- Binding partners, no direction known: AP4E1 [HINT, Lit-BM-17; PMID 10436028, 26496610, 33961781]

Intercellular roles and location: intracellular